Vitamin B6-dependent and responsive disorders
Homo sapiens pathway, WikiPathways WP4228
Classified as: hypophosphatasia; proline metabolic pathway; childhood hypophosphatasia; hypophosphatasia pathway; vitamin B6 metabolic pathway; pyridoxine-dependent epilepsy; infantile hypophosphatasia; epilepsy; hyperprolinemia type II pathway; lysine degradation pathway; hyperprolinemia type 2; early-onset vitamin B6-dependent epilepsy; disease pathway; pyridoxamine 5'-phosphate oxidase deficiency; neural cell

Vitamin B6 is absorbed in different vitamers, which undergo several (de)phosphorylation steps, to be able to pas the blood-brain barrier. Within the brain, PLP (pyridoxal-P) is the only active cofactor for intracellular enzyme reactions. PLP catalyses over 100 reactions, mainly related to amino acids and neurotransmitter metabolism. Bold lines in the pathway diagram show how the major source of PLP is divided in the body.
A number of genetic defects have been identified as the underlying cause of vitamin B6 dependent epilepsies, particularly occurring in the neonatal life stage, which could lead to irreversible brain damage or death. 
The disorders related to this pathway can be divided in two categories: reduced production/availability of PLP or inactivation of PLP by formation of Knoevenagel products.
Specific biomarkers from urine, plasma or cerebrospinal fluid (CSF) exist to distinguish the disorders.
Oral treatment with PL or PLP is available, as well as intrauterine treatment with vitamin B6 for mothers in the early stages of pregnancy.

This pathway was inspired by Ed. 5 Chapter 34 of the book of Blau (ISBN 9783030677268) (ed.4 Chapter 11).

Interactions (the order is not curated; it follows the arrows of the diagram):
1. Vitamin B6 is converted to Pyridoxal-P
2. Vitamin B6 is converted to Pyridoxamine-p
3. Vitamin B6 is converted to Pyridoxine-glucoside
4. Pyridoxal-P modifies pyridoxal (catalysed by IP (ALPI); dephosphorylation)
5. pyridoxal modifies Pyridoxal-P (catalysed by PK (PDXK); rephoshorylation)
6. Pyridoxal-P is converted to PLP (TNSAP)
7. PLP inhibits PNPO (Feedback inhibitions)
8. PLP leads to Blood
9. PLP leads to Blood-brain barrier (catalysed by ALPL; linked disease: Congential hypophosphatasia; Transport possible due to hydrolysis; hydrolysis)
10. Blood leads to Cell membrane
11. Cell membrane leads to Pyridoxal
12. Pyridoxal modifies PLP (catalysed by PK (PDXK); Rhea 10225; Rephosphorylation)
13. PLP inhibits PNPO (Feedback inhibition)
14. PLP binds PLPBP (linked disease: PLP-binding protein deficiency)
15. Blood-brain barrier leads to Pyridoxal (Transport possible due to hydrolysis; hydrolysis)
16. Pyridoxamine-p modifies Pyridoxamine (catalysed by IP (ALPI); dephosphorylation)
17. Pyridoxamine modifies Pyridoxamine-p (catalysed by PK (PDXK); rephosphorylation)
18. Pyridoxamine-p is converted to PLP (catalysed by PNPO; linked disease: PNPO deficiency)
19. Pyridoxamine-p leads to Pyridoxamine (dashed line)
20. Pyridoxamine modifies Pyridoxamine-p (catalysed by PK (PDXK); Phosphate kinase)
21. Pyridoxamine-p is converted to PLP (catalysed by PNPO; linked disease: PNPO deficiency; Rhea 25105; Oxidation)
22. Pyridoxine-glucoside is converted to Pyridoxine
23. Pyridoxine modifies Pyridoxine-P (catalysed by PK (PDXK); Rephosphorylation)
24. Pyridoxine-P is converted to PLP (catalysed by PNPO; linked disease: PNPO deficiency)
25. Pyridoxine-P leads to Pyridoxine (dashed line)
26. Pyridoxine modifies Pyridoxine-P (catalysed by PK (PDXK); Phosphate kinase)
27. Pyridoxine-P is converted to PLP (catalysed by PNPO; linked disease: PNPO deficiency; Rhea 25109; Oxidation)
28. L-lysine is converted to 2-keto 6-aminocaproic acid
29. L-lysine is converted to Saccharopine
30. 2-keto 6-aminocaproic acid is converted to Piperideine-2-carboxylate
31. Piperideine-2-carboxylate is converted to Pipecolic acid
32. Pipecolic acid is converted to P6C
33. P6C leads to Alpha aminoadipic semialdehyde
34. P6C inhibits PLP (Knoevenagel condensation; Leads to cerebral PLP deficiency)
35. Alpha aminoadipic semialdehyde leads to P6C
36. Alpha aminoadipic semialdehyde is converted to alpha aminoadipic acid (catalysed by Antiquitin (ALDH7A1); linked disease: Pyridoxine dependent epilepsy (PDE))
37. Saccharopine leads to Alpha aminoadipic semialdehyde
38. L-proline is converted to P5C
39. P5C inhibits PLP (Knoevenagel condensation)
40. P5C is converted to Glutamic semialdehyde (Sponteneous reaction)
41. Glutamic semialdehyde is converted to P5C (Sponteneous reaction)
42. Glutamic semialdehyde is converted to Glutamic acid (catalysed by P5C dehydrogenase; linked disease: Hyperprolinaemia type II; Rhea 30236; P5C dehydrogenase)
43. ALPL binds PIGV anchor (attachment to cellular membrane by anchor system)
44. PIGV anchor binds ALPL (attachment to cellular membrane by anchor system)

Genes and proteins (7): PLPBP, PNPO, ALPL, ALPI, ALDH7A1, PIGV, PDXK

Metabolites: 2-keto 6-aminocaproic acid (CHEBI:17534), L-lysine (CHEBI:18019), pyridoxal (CHEBI:17310), Pipecolic acid (CHEBI:30913), P5C (CHEBI:17388), PLP (CHEBI:18405), Pyridoxamine-p (CHEBI:18335), Pyridoxal-P (CHEBI:18405), Piperideine-2-carboxylate (CHEBI:16187), Vitamin B6 (CHEBI:27306), Pyridoxal (CHEBI:17310), Glutamic semialdehyde (CHEBI:58066), Saccharopine (CHEBI:16927), L-proline (CHEBI:17203), Pyridoxine-P (CHEBI:28803), Pyridoxamine (CHEBI:57761), Glutamic acid (CHEBI:29985), Alpha aminoadipic semialdehyde (PubChem-compound 207), alpha aminoadipic acid (CHEBI:37024), Pyridoxine (CHEBI:16709), Pyridoxine-glucoside (CHEBI:17382), P6C (CHEBI:16987)

Diagram labels: Vitamin B6 metabolism Fig. 34.1; Legend; Diet; Disease; Metabolite; Phosphorylated Metabolite; Absorption; Protein; Hepatic metabolism; Conversion; Modification; Catalysis; Connection to disease; TNSALP; (Brain) cell; Lysine degradation pathway Fig. 34.2; Catabolism of L-proline Fig. 34.3
Notes on components:
- PLPBP: "The pyridoxal 5'-phosphate-binding protein (PLPBP) is an evolutionarily conserved protein linked to pyridoxal 5'-phosphate-binding. Although mutations in PLPBP were shown to cause vitamin B6-dependent epilepsy, its cellular role and function remain elusive. " [PMID:31825581]
- PLPBP: Dimer [PMID:31825581]
- PNPO: pyridoxamine 5'-phosphate oxidase
- ALPL: Alkaline phosphatase
- IP (ALPI): Intestinal alkaline phosphatases
- P5C: delta1-pyrroline-5-carboxylate (P5C)
- PLP: Pyridoxal-5-Phosphate (=PLP)
- Antiquitin (ALDH7A1): Aldehyde dehydrogenase 7 family, member A1, also known as ALDH7A1 or antiquitin
- Glutamic semialdehyde: Drawing in Chapter 11 Blau contains an error for this metabolite, one carbon is missing from the structure!
- Pyridoxine-glucoside: pyridoxine-5'-beta-D-glucoside aka PNG aka pyridoxine-glucoside
- P6C: piperideine-6-carboxylate
- PK (PDXK): Phosphate kinase
- PK (PDXK): Phosphate kinase, Pyridoxal kinase
Literature for components:
- PLPBP: PMID 31825581
References:
- Blau, N. et al. (2014) Physician's Guide to the Diagnosis, Treatment, and Follow-Up of Inherited Metabolic Diseases, Chapter 11 SBN 978-3-642-40337-8. ISBN 9783642403361
- Anja Fux et al. (2020) Biochemical and Proteomic Studies of Human Pyridoxal 5′-Phosphate-Binding Protein (PLPBP) ACS Chem Biol .. PMID 31825581
- Peter T Clayton (2006) B6-responsive disorders: a model of vitamin dependency J Inherit Metab Dis .. PMID 16763894